# SCRT2 (scratch family transcriptional repressor 2)

Organism: Homo sapiens
Source: CollecTRI2
Regulator class: DNA-binding transcription factor
Content: signed links from curated resources and from text mining of abstracts (ExTRI2); counts in brackets are statements of an increase or a decrease

Repressed targets (2):
- NEUROG2 (neurogenin 2): ExTRI2; PMID 23180754
- RND2 (Rho family GTPase 2): ExTRI2; PMID 23180754
